Caption: Synthesis pathway for PAMAM-g-diazirine and PAMAM-g-diazirine-block: the first step is conjugation of aromatic diazirine onto G1–G5 PAMAM macromolecules; the second step is the reaction between free –NH2 groups and acetyl chloride resulting in a reduced number of free –NH2 groups that can cause cytotoxicity.
Paper: On-Demand Bioadhesive Dendrimers with Reduced Cytotoxicity. Feng Gao, et al. Molecules. 2018 Apr;23(4):796. PMC6017702, F2
Pathway figure: On-Demand Bioadhesive Dendrimers with Reduced Cytotoxicity
